Tyrosine metabolism in Escherichia coli O26:H11 str. 11368
Subsystem of iECO26_1355, a genome-scale metabolic model of Escherichia coli O26:H11 str. 11368. It holds 1 reaction and 1 gene.

1. 2-oxo-hept-3-ene-1,7-dioate hydratase (OHEDH), EC 4.2.1.-
   2-Oxohept-3-ene-1,7-dioate + H2O → 2,4-Dihydroxyhept-2-enedioate  (cytosol)
   Genes: hpaH [ECO26_5553]